Ligand: hGCGR antagonist
Type: synthetic organic

Targets:
- glucagon receptor [GCGR] (antagonist; pIC50 7.5; human; PMID 15713396)
- glucagon receptor [GCGR] (antagonist; pIC50 7.1; human; PMID 15561959)